# TBC1 domain family member 8/9
KEGG ortholog K19951
Symbol: TBC1D8_9

[Diseases]
Nephrotic syndrome (H01657)

[Functional classification]
KEGG Orthology (KO) > Brite Hierarchies > Protein families: genetic information processing > Membrane trafficking
Membrane trafficking > Exocytosis > Small GTPases and associated proteins > Rab associated proteins
Membrane trafficking > Endosome - Golgi transport > Rab GTPases and associated proteins > Rab associated proteins

[Genes in model organisms]
Homo sapiens (human): TBC1D8, TBC1D9B, TBC1D9, TBC1D8B
Mus musculus (house mouse): Tbc1d8b, Tbc1d8, Tbc1d9, Tbc1d9b
Drosophila melanogaster (fruit fly): Tbc1d8-9
Saccharomyces cerevisiae (budding yeast): MDR1
Rattus norvegicus (rat): Tbc1d9, Tbc1d8b, Tbc1d9b, Tbc1d8
Danio rerio (zebrafish): tbc1d9b, tbc1d8, tbc1d9, tbc1d8b
Schizosaccharomyces pombe (fission yeast): SPOM_SPBC215.01

[Cross-references]
COG: COG5210
GO: 0005096 0017137

[References]
Albert S and Gallwitz D. Two new members of a family of Ypt/Rab GTPase activating proteins. Promiscuity of substrate recognition. J Biol Chem 274:33186-9 (1999) PMID:10559187
